# References for The Annexin (Annexin) Family (TC 1.A.31)

De Seranno, S., C. Benaud, N. Assard, S. Khediri, V. Gerke, J. Baudier, and C. Delphin. (2006). Identification of an AHNAK binding motif specific for the Annexin2/S100A10 tetramer. J. Biol. Chem. 281: 35030-35038.
Isas, J.M., J.P. Cartailler, Y. Sokolov, D.R. Patel, R. Langen, H. Luecke, J.E. Hall and H.T. Haigler (2000). Annexins V and XII insert into bilayers at mildly acidic pH and form ion channels. Biochem. 39:3015-3022.
Kourie, J.I. and H.B. Wood (2000). Biophysical and molecular properties of annexin-formed channels. Prog. Biophys. Mol. Biol. 73: 91-134.
Langen, R., J.M. Isas, W.L. Hubbell and H.T. Haigler (1998). A transmembrane form of annexin XII detected by site-directed spin labeling. Proc. Natl. Acad. Sci. USA 95: 14060-14065.
McNeil, A.K., U. Rescher, V. Gerke, and P.L. McNeil. (2006). Requirement for annexin A1 in plasma membrane repair. J. Biol. Chem. 281: 35202-35207.
Oling, F., J. Sopkova-de Oliviera Santos, N. Govorukhina, C. Mazères-Dubut, W. Bergsma-Schutter, G. Oostergetel, W. Keegstra, O. Lambert, A. Lewit-Bentley and A. Brisson (2000). Structure of membrane-bound annexin A5 trimers: a hybrid cryo-EM - X-ray crystallography study. J. Mol. Bio. 304: 561-573.
Riquelme, G., P. Llanos, E. Tischner., J. Neil, and B. Campos. (2004). Annexin 6 modulates the maxi-chloride channel of the apical membrane of syncytiotrophoblast isolated from human placenta. J. Biol. Chem. 279: 50601-50608.
Seaton, B.A. (1996). Annexins: Molecular structure to cellular function. R.G. Landes Company, Austin, Texas.